One subsystem of Szappanos2011_GeneticInteractionNetwork_YeastMetabolism (BioModels MODEL1107190000), a genome-scale metabolic model of Saccharomyces cerevisiae: 4 reactions and 6 genes.

reaction | equation | compartment | EC | gene rule | PMID
anthranilate synthase | chorismate + L Glutamine => Anthranilate + L Glutamate + H + Pyruvate | cytosol | 4.1.3.27 | TRP2 [YER090W] and TRP3 [YKL211C] | -
glutamine synthetase | ATP + L Glutamate + Ammonium => ADP + L Glutamine + H + Phosphate | cytosol | 6.3.1.2 | GLN1 [YPR035W] | -
glutamine fructose 6 phosphate transaminase | D Fructose 6 phosphate + L Glutamine => D Glucosamine 6 phosphate + L Glutamate | cytosol | 2.6.1.16 | YMR085W or GFA1 [YKL104C] or YMR084W | -
glutaminase | L Glutamine + H2O => L Glutamate + Ammonium | cytosol | 3.5.1.2 | - | -

Genes: TRP2, TRP3, YMR085W, GFA1, YMR084W, GLN1

Subsystem: Glutamine Metabolism